E3 ubiquitin ligase: VPRBP (DDB1 and CUL4 associated factor 1)
Species: Homo sapiens
Database: UbiBrowser, known E3 ligase substrates
Description: E3 family: DWD

Substrates (2):
- NF2 (NF2, moesin-ezrin-radixin like (MERLIN) tumor suppressor): Ubiquitinated by the CUL4A-RBX1-DDB1-DCAF1/VprBP E3 ubiquitin-protein ligase complex for ubiquitination and subsequent proteasome-dependent degradation
- PPP2R1A (protein phosphatase 2 scaffold subunit Aalpha): PMID 25720411
